Ursodeoxycholic Acid (part 2 of 2)
Homo sapiens, Comparative Toxicogenomics Database, MeSH D014580

- Ursodeoxycholic Acid inhibits the reaction [Chenodeoxycholic Acid results in increased activity of NR1H4 protein] (PMID 25257666)
- Ursodeoxycholic Acid inhibits the reaction [pregna-4,17-diene-3,16-dione results in decreased activity of NR1H4 protein] (PMID 25257666)
- [Ursodeoxycholic Acid co-treated with Dexamethasone] promotes the reaction [NR3C1 protein binds to SLC4A2 promoter alternative form] (PMID 18188457)
- [Ursodeoxycholic Acid co-treated with Dexamethasone] results in increased localization of NR3C1 protein (PMID 18188457)
- benzyloxycarbonyl-isoleucyl-glutamyl-threonyl-aspartic acid fluoromethyl ketone inhibits the reaction [Ursodeoxycholic Acid results in increased cleavage of PARP1 protein] (PMID 21362627)
- methyl-beta-cyclodextrin inhibits the reaction [Ursodeoxycholic Acid results in increased cleavage of PARP1 protein] (PMID 21362627)
- [Oxaliplatin co-treated with Ursodeoxycholic Acid] results in increased cleavage of PARP1 protein (PMID 19728331)
- RIPK1 mutant form inhibits the reaction [Ursodeoxycholic Acid results in increased cleavage of PARP1 protein] (PMID 21362627)
- TNFRSF10B mutant form inhibits the reaction [Ursodeoxycholic Acid results in increased cleavage of PARP1 protein] (PMID 21362627)
- Acetylcysteine inhibits the reaction [Ursodeoxycholic Acid results in increased localization of PRKCD protein] (PMID 21362627)
- Butylated Hydroxyanisole inhibits the reaction [Ursodeoxycholic Acid results in increased localization of PRKCD protein] (PMID 21362627)
- diphenyleneiodonium inhibits the reaction [Ursodeoxycholic Acid results in increased localization of PRKCD protein] (PMID 21362627)
- methyl-beta-cyclodextrin inhibits the reaction [Ursodeoxycholic Acid results in increased localization of PRKCD protein] (PMID 21362627)
- PRKCD results in increased susceptibility to Ursodeoxycholic Acid (PMID 21362627)
- Ursodeoxycholic Acid inhibits the reaction [Deoxycholic Acid results in increased expression of PTGS2] (PMID 18444174)
- RAC1 mutant form inhibits the reaction [Ursodeoxycholic Acid results in increased expression of TNFRSF10B] (PMID 21362627)
- Ursodeoxycholic Acid inhibits the reaction [Deoxycholic Acid results in increased phosphorylation of and results in increased activity of RAF1 protein] (PMID 14747693)
- SLC10A1 protein results in increased uptake of Ursodeoxycholic Acid (PMID 34079822)
- Sodium deficiency inhibits the reaction [SLC10A1 protein results in increased uptake of Ursodeoxycholic Acid] (PMID 34079822)
- Ursodeoxycholic Acid inhibits the reaction [SLC27A5 protein results in increased uptake of Fatty Acids] (PMID 22531947)
- [Ursodeoxycholic Acid co-treated with Dexamethasone] results in increased activity of SLC4A2 protein (PMID 18188457)
- [Ursodeoxycholic Acid co-treated with Dexamethasone] results in increased expression of SLC4A2 mRNA alternative form (PMID 18188457)
- Rifampin inhibits the reaction [SLCO1B1 protein results in increased uptake of Ursodeoxycholic Acid metabolite] (PMID 31299240)
- SLCO1B1 protein results in increased uptake of Ursodeoxycholic Acid (PMID 16534140)
- SLCO1B1 protein results in increased uptake of Ursodeoxycholic Acid metabolite (PMID 31299240)
- Rifampin inhibits the reaction [SLCO1B3 protein results in increased uptake of Ursodeoxycholic Acid metabolite] (PMID 31299240)
- SLCO1B3 protein results in increased uptake of Ursodeoxycholic Acid (PMID 16534140)
- SLCO1B3 protein results in increased uptake of Ursodeoxycholic Acid metabolite (PMID 31299240)
- [Amantadine co-treated with Ursodeoxycholic Acid co-treated with 7,7'-dimethoxy-(4,4'-bi-1,3-benzodioxole)-5,5'-dicarboxylic acid dimethyl ester] results in increased activity of STAT1 (PMID 15918519)
- SULT2A1 protein results in increased sulfation of Ursodeoxycholic Acid (PMID 20102295)
- Ursodeoxycholic Acid analog promotes the reaction [[TNF protein co-treated with Cycloheximide] results in increased expression of TNFAIP3 mRNA] (PMID 21146893)
- Acetylcysteine inhibits the reaction [Ursodeoxycholic Acid results in increased expression of TNFRSF10B] (PMID 21362627)
- diphenyleneiodonium inhibits the reaction [Ursodeoxycholic Acid results in increased expression of TNFRSF10B] (PMID 21362627)
- methyl-beta-cyclodextrin inhibits the reaction [Ursodeoxycholic Acid results in increased expression of TNFRSF10B] (PMID 21362627)
- rottlerin inhibits the reaction [Ursodeoxycholic Acid results in increased expression of TNFRSF10B] (PMID 21362627)
- TNFRSF10B results in increased susceptibility to Ursodeoxycholic Acid (PMID 21362627)
- [Lapatinib results in decreased activity of UGT1A3 protein] which results in decreased glucuronidation of Ursodeoxycholic Acid (PMID 31299240)
- UGT1A3 protein results in increased glucuronidation of Ursodeoxycholic Acid (PMID 31299240)
- UGT1A4 protein results in increased glucuronidation of Ursodeoxycholic Acid (PMID 31299240)
- UGT1A8 protein results in increased glucuronidation of Ursodeoxycholic Acid (PMID 31299240)
- UGT1A9 protein results in increased glucuronidation of Ursodeoxycholic Acid (PMID 31299240)
- UGT2B17 protein results in increased glucuronidation of Ursodeoxycholic Acid (PMID 31299240)
- UGT2B7 protein results in increased glucuronidation of Ursodeoxycholic Acid (PMID 31299240)

Effects on cell and tissue processes:
- Ursodeoxycholic Acid promotes the reaction [Irinotecan results in increased apoptotic DNA fragmentation], in HT29 Cells (PMID 16432164)
- Ursodeoxycholic Acid promotes the reaction [TNF protein results in increased apoptotic DNA fragmentation], in Hep G2 Cells (PMID 20451512)
- Ursodeoxycholic Acid results in increased apoptotic DNA fragmentation, in Hep G2 Cells (PMID 17461466)
- Ursodeoxycholic Acid results in increased apoptotic DNA fragmentation, in Hepatocytes, Cell Line, Tumor (PMID 17461466)
- 6-hydroxy-2,5,7,8-tetramethylchroman-2-carboxylic acid inhibits the reaction [Ursodeoxycholic Acid results in increased apoptotic process], in Stomach, Cell Line, Tumor (PMID 21362627)
- Acetylcysteine inhibits the reaction [Ursodeoxycholic Acid results in increased apoptotic process], in Stomach, Cell Line, Tumor (PMID 21362627)
- AKT1 mutant form inhibits the reaction [Ursodeoxycholic Acid inhibits the reaction [Deoxycholic Acid results in increased apoptotic process]], in HCT116 Cells (PMID 15749637)
- benzoylcarbonyl-aspartyl-glutamyl-valyl-aspartyl-fluoromethyl ketone inhibits the reaction [[Oxaliplatin co-treated with Ursodeoxycholic Acid] results in increased apoptotic process], in Hep G2 Cells (PMID 19728331)
- benzoylcarbonyl-aspartyl-glutamyl-valyl-aspartyl-fluoromethyl ketone inhibits the reaction [Ursodeoxycholic Acid promotes the reaction [Irinotecan results in increased apoptotic process]], in HT29 Cells (PMID 16432164)
- benzoylcarbonyl-aspartyl-glutamyl-valyl-aspartyl-fluoromethyl ketone inhibits the reaction [Ursodeoxycholic Acid results in increased apoptotic process], in Stomach, Cell Line, Tumor (PMID 21362627)
- benzyloxycarbonyl-isoleucyl-glutamyl-threonyl-aspartic acid fluoromethyl ketone inhibits the reaction [[Oxaliplatin co-treated with Ursodeoxycholic Acid] results in increased apoptotic process], in Hep G2 Cells (PMID 19728331)
- benzyloxycarbonyl-isoleucyl-glutamyl-threonyl-aspartic acid fluoromethyl ketone inhibits the reaction [Ursodeoxycholic Acid results in increased apoptotic process], in Stomach, Cell Line, Tumor (PMID 21362627)
- benzyloxycarbonyl-leucyl-glutamyl-histidyl-aspartic acid fluoromethyl ketone affects the reaction [[Oxaliplatin co-treated with Ursodeoxycholic Acid] results in increased apoptotic process], in Hep G2 Cells (PMID 19728331)
- benzyloxycarbonyl-leucyl-glutamyl-histidyl-aspartic acid fluoromethyl ketone inhibits the reaction [Ursodeoxycholic Acid promotes the reaction [Irinotecan results in increased apoptotic process]], in HT29 Cells (PMID 16432164)
- benzyloxycarbonyl-leucyl-glutamyl-histidyl-aspartic acid fluoromethyl ketone inhibits the reaction [Ursodeoxycholic Acid results in increased apoptotic process], in Stomach, Cell Line, Tumor (PMID 21362627)
- Butylated Hydroxyanisole inhibits the reaction [Ursodeoxycholic Acid results in increased apoptotic process], in Stomach, Cell Line, Tumor (PMID 21362627)
- [Carboplatin co-treated with Ursodeoxycholic Acid] results in increased apoptotic process, in Hep G2 Cells (PMID 19728331)
- [Chenodeoxycholic Acid co-treated with Ursodeoxycholic Acid] results in increased apoptotic process, in Hep G2 Cells (PMID 14976352)
- Cholesterol inhibits the reaction [methyl-beta-cyclodextrin inhibits the reaction [Ursodeoxycholic Acid results in increased apoptotic process]], in Stomach, Cell Line, Tumor (PMID 21362627)
- [Cisplatin co-treated with Ursodeoxycholic Acid] results in increased apoptotic process, in Hep G2 Cells (PMID 19728331)
- diphenyleneiodonium inhibits the reaction [Ursodeoxycholic Acid results in increased apoptotic process], in Stomach, Cell Line, Tumor (PMID 21362627)
- methyl-beta-cyclodextrin inhibits the reaction [Ursodeoxycholic Acid results in increased apoptotic process], in Stomach, Cell Line, Tumor (PMID 21362627)
- [Oxaliplatin co-treated with Ursodeoxycholic Acid] results in increased apoptotic process, in Hep G2 Cells (PMID 19728331)
- pifithrin inhibits the reaction [[Oxaliplatin co-treated with Ursodeoxycholic Acid] results in increased apoptotic process], in Hep G2 Cells (PMID 19728331)
- PRKCD mutant form inhibits the reaction [Ursodeoxycholic Acid results in increased apoptotic process], in Stomach, Cell Line, Tumor (PMID 21362627)
- pyrazolanthrone inhibits the reaction [Ursodeoxycholic Acid promotes the reaction [Irinotecan results in increased apoptotic process]], in HT29 Cells (PMID 16432164)
- rottlerin inhibits the reaction [Ursodeoxycholic Acid results in increased apoptotic process], in Stomach, Cell Line, Tumor (PMID 21362627)
- TNFRSF10B mutant form inhibits the reaction [Ursodeoxycholic Acid results in increased apoptotic process], in Stomach, Cell Line, Tumor (PMID 21362627)
- TP53 mutant form inhibits the reaction [[Oxaliplatin co-treated with Ursodeoxycholic Acid] results in increased apoptotic process], in Hep G2 Cells (PMID 19728331)
- Ursodeoxycholic Acid affects apoptotic process, in Hep G2 Cells (PMID 20451512)
- Ursodeoxycholic Acid affects the reaction [TNF protein results in increased apoptotic process], in Hep G2 Cells (PMID 20451512)
- Ursodeoxycholic Acid analog inhibits the reaction [TNF protein results in increased apoptotic process], in Embryonic Structures, Hepatocytes, Cell Line (PMID 21146893)
- Ursodeoxycholic Acid analog inhibits the reaction [TNF protein results in increased apoptotic process], in Hepatocytes, Cells, Cultured (PMID 21146893)
- Ursodeoxycholic Acid inhibits the reaction [Deoxycholic Acid results in increased apoptotic process], in Hepatocytes, Cell Line, Tumor (PMID 9637713)
- Ursodeoxycholic Acid inhibits the reaction [Deoxycholic Acid results in increased apoptotic process], in HCT116 Cells (PMID 14747693, 15749637)
- Ursodeoxycholic Acid inhibits the reaction [E2F1 protein results in increased apoptotic process], in Hepatocytes, Cells, Cultured (PMID 14514686)
- Ursodeoxycholic Acid inhibits the reaction [Okadaic Acid results in increased apoptotic process], in Hepatocytes, Cell Line, Tumor (PMID 9637713)
- Ursodeoxycholic Acid inhibits the reaction [Okadaic Acid results in increased apoptotic process], in Bone and Bones, Cell Line, Tumor (PMID 9637713)
- Ursodeoxycholic Acid inhibits the reaction [Okadaic Acid results in increased apoptotic process], in HeLa Cells (PMID 9637713)
- Ursodeoxycholic Acid inhibits the reaction [TGFB1 protein results in increased apoptotic process], in Hepatocytes, Cell Line, Tumor (PMID 14514686, 9637713)
- Ursodeoxycholic Acid promotes the reaction [Irinotecan results in increased apoptotic process], in HT29 Cells (PMID 16432164)
- Ursodeoxycholic Acid results in increased apoptotic process, in Stomach, Cell Line, Tumor (PMID 21362627)
- Ursodeoxycholic Acid results in increased apoptotic process, in Hepatocytes, Cell Line, Tumor (PMID 17461466)
- Ursodeoxycholic Acid results in increased apoptotic process, in Hep G2 Cells (PMID 17461466)
- [Ethanol affects bile acid metabolic process] which results in decreased abundance of Ursodeoxycholic Acid, in Hepatocytes, Cell Line, Tumor (PMID 35149083)
- Ursodeoxycholic Acid results in decreased cell cycle, in Hepatocytes, Cell Line, Tumor (PMID 17461466)
- Ursodeoxycholic Acid results in decreased cell cycle, in Hep G2 Cells (PMID 17461466)
- Ursodeoxycholic Acid promotes the reaction [Irinotecan results in decreased cell population proliferation], in HT29 Cells (PMID 16432164)
- Ursodeoxycholic Acid results in decreased cell population proliferation, in Stomach, Cell Line, Tumor (PMID 21362627)
- Ursodeoxycholic Acid results in decreased cell population proliferation, in Hep G2 Cells (PMID 17461466, 20451512)
- Ursodeoxycholic Acid results in decreased cell population proliferation, in Hepatocytes, Cell Line, Tumor (PMID 17461466)
- Ursodeoxycholic Acid results in decreased fat cell differentiation, in Adipose Tissue, Adipocytes (PMID 24312631)
- Ursodeoxycholic Acid results in decreased fat cell proliferation, in Adipose Tissue, Adipocytes (PMID 24312631)
- Ascorbic Acid inhibits the reaction [Ursodeoxycholic Acid inhibits the reaction [N-Formylmethionine Leucyl-Phenylalanine results in increased leukocyte chemotaxis]], in Neutrophils (PMID 11861947)
- Ursodeoxycholic Acid inhibits the reaction [N-Formylmethionine Leucyl-Phenylalanine results in increased leukocyte chemotaxis], in Neutrophils (PMID 11861947)
- Vitamin E inhibits the reaction [Ursodeoxycholic Acid inhibits the reaction [N-Formylmethionine Leucyl-Phenylalanine results in increased leukocyte chemotaxis]], in Neutrophils (PMID 11861947)
- Ursodeoxycholic Acid results in decreased membrane lipid catabolic process, in Bile (PMID 18837739)
- Ursodeoxycholic Acid promotes the reaction [Irinotecan results in increased regulation of cell size], in HT29 Cells (PMID 16432164)
- Ursodeoxycholic Acid affects regulation of lipid metabolic process, in Liver, Bile (PMID 2598768)
- Ursodeoxycholic Acid affects the reaction [Irinotecan results in decreased regulation of mitochondrial membrane potential], in HT29 Cells (PMID 16432164)
- Ursodeoxycholic Acid inhibits the reaction [Deoxycholic Acid results in decreased regulation of mitochondrial membrane potential], in Hepatocytes, Cells, Cultured (PMID 9637713)
- Ursodeoxycholic Acid inhibits the reaction [Ethanol results in decreased regulation of mitochondrial membrane potential], in Hepatocytes, Cells, Cultured (PMID 9637713)
- Ursodeoxycholic Acid inhibits the reaction [Okadaic Acid results in decreased regulation of mitochondrial membrane potential], in Bone and Bones, Cell Line, Tumor (PMID 9637713)
- Ursodeoxycholic Acid promotes the reaction [Chenodeoxycholic Acid results in decreased regulation of mitochondrial membrane potential], in Hep G2 Cells (PMID 14976352)
- Ursodeoxycholic Acid results in increased regulation of mitochondrial membrane potential, in Mitochondria (PMID 14999689)
- diphenyleneiodonium inhibits the reaction [Ursodeoxycholic Acid results in increased response to oxidative stress], in Stomach, Cell Line, Tumor (PMID 21362627)
- methyl-beta-cyclodextrin inhibits the reaction [Ursodeoxycholic Acid results in increased response to oxidative stress], in Stomach, Cell Line, Tumor (PMID 21362627)
- Ursodeoxycholic Acid inhibits the reaction [Deoxycholic Acid results in increased response to oxidative stress], in Hepatocytes, Cells, Cultured (PMID 9637713)
- Ursodeoxycholic Acid inhibits the reaction [Ethanol results in increased response to oxidative stress], in Hepatocytes, Cells, Cultured (PMID 9637713)
- Ursodeoxycholic Acid inhibits the reaction [Oxaliplatin results in increased response to oxidative stress], in Hep G2 Cells (PMID 19728331)
- Ursodeoxycholic Acid inhibits the reaction [TGFB1 protein results in increased response to oxidative stress], in Hepatocytes, Cell Line, Tumor (PMID 9637713)
- Ursodeoxycholic Acid results in decreased response to oxidative stress, in Mitochondria (PMID 14999689)
- Ursodeoxycholic Acid results in increased response to oxidative stress, in Stomach, Cell Line, Tumor (PMID 21362627)
